MNXR136733: reaction in the MetaNetX namespace

Reaction: 6-Mercaptopurine ribonucleoside 5'-diphosphate (MNXM5568) = 6-Mercaptopurine ribonucleoside triphosphate (MNXM6129)
Not balanced or not checked.
EC numbers: 2.7.4.-

The same reaction in each source database:
- ModelSEED rxn11770: 6-Thioinosine-5'-diphosphate = 6-Thioinosine-5'-triphosphate
